LINC00443 (Homo sapiens): relations recorded in Comparative Toxicogenomics Database

LINC00443 is affected by bisphenol A [PMID 31601247].